her1 (ZFIN:ZDB-GENE-980526-125)
Organism: Danio rerio
Type: Gene Ontology causal activity model

Annotated activities:
- her1 acts causally upstream of or within somite specification [mutant phenotype: PMID 22723933]
- her1 acts causally upstream of or within negative regulation of DNA-templated transcription [direct assay: PMID 15905406]
- her1 acts causally upstream of or within somitogenesis [genetic interaction: PMID 29624170]
- her1 has protein heterodimerization activity [physical interaction: PMID 15905406]
Other statements:
- her1 (part of transcription regulator complex) [curator inference: PMID 15905406]